Pathway figure: Overview of the glucosinolate pathway and the enzymatic function of AOP3
Paper: Investigation of the multifunctional gene AOP3 expands the regulatory network fine-tuning glucosinolate production in Arabidopsis. Lea M. Jensen, et al. Front Plant Sci. 2015;6:762. PMC4585220, F1

Caption: Overview of the glucosinolate pathway and the enzymatic function of AOP3. Selected genes and intermediates in aliphatic glucosinolate biosynthesis from methionine. Dependent on the status of GS-ELONG containing the different MAMs, methionine undergoes 1–6 chain elongation cycles before entering the core glucosinolate structure pathway. AOP3 catalyzes production of hydroxyalkyl glucosinolate from C3 side chained methylsulfinylalkyl glucosinolate.
